Relations of Homo sapiens ETNK1 in Comparative Toxicogenomics Database, through Pathway Commons
Gene-to-gene relations here were derived automatically, often by joining two papers through a shared chemical. They need not mean that one gene acts on the other.

ETNK1 has its expression controlled by NOG [PMID 27188386].
ETNK1 is affected by CGP 52608 [PMID 28238834]; Lactic Acid [PMID 30851411]; N(alpha)-methyl-L-tryptophan [PMID 31054353]; N-methyl-4-phenylpyridinium [PMID 24810058, 28801915]; Zinc deficiency [PMID 18593933]; afimoxifene [PMID 16849584]; aflatoxin B1 [PMID 19770486, 21641981]; aristolochic acid A [PMID 33212167]; azoxystrobin [PMID 33512557]; benzo[a]pyrene [PMID 19770486, 26238291]; benzo[a]pyrene diol epoxide I [PMID 20018196]; bisphenol A [PMID 31601247]; copper(II) sulfate [PMID 19549813]; coumestrol [PMID 19167446]; crocidolite asbestos [PMID 18687144]; cyclosporin A [PMID 25562108]; deguelin [PMID 33512557]; deoxynivalenol [PMID 31863870]; dorsomorphin [PMID 27188386]; entinostat [PMID 26272509, 27188386]; isotretinoin [PMID 20436886]; levonorgestrel [PMID 19074003]; mercury dibromide [PMID 26272509, 27188386]; methylarsonous acid [PMID 24625837]; methylmercury chloride [PMID 23179753, 26272509, 27188386, 28001369].
ETNK1 is affected by nickel atom [PMID 23195993]; panobinostat [PMID 26272509, 27188386]; paracetamol [PMID 21420995, 33387578]; phenylmercury acetate [PMID 26272509, 27188386]; rotenone [PMID 29955902, 33512557]; silicon dioxide [PMID 25351596]; sunitinib [PMID 31533062]; testosterone undecanoate [PMID 19074003]; thifluzamide [PMID 33512557]; thimerosal [PMID 27188386]; trichostatin A [PMID 24935251, 26272509, 27188386]; tungsten molecular entity [PMID 28666766]; urethane [PMID 28818685]; valproic acid [PMID 23179753, 24383497, 26272509, 27188386, 28001369]; vorinostat [PMID 26272509, 27188386].
ETNK1 is in a complex with RORA.